A KEGG ortholog group

Functional classification:
- KEGG Orthology (KO) > Brite Hierarchies > Protein families: metabolism > Protein phosphatases and associated proteins
- Protein phosphatases and associated proteins > Protein serine/threonine phosphatases > Phosphoprotein phosphatases (PPPs) > Protein phosphatase-1 > PP1-interacting proteins (PIPs)

Name of this ortholog: cell division cycle-associated protein 2
KEGG ortholog K17590
Symbol: CDCA2

Genes in model organisms:
- Homo sapiens (human): CDCA2
- Mus musculus (house mouse): Cdca2
- Rattus norvegicus (rat): Cdca2
- Danio rerio (zebrafish): cdca2

References:
- Trinkle-Mulcahy L et al. Repo-Man recruits PP1 gamma to chromatin and is essential for cell viability. J Cell Biol 172:679-92 (2006) PMID:16492807
